MNXR96540: Phosphatidylinositol synthase (Homo sapiens, C18:2,C16:0)

Reaction: CMP + Phosphatidylinositol (homo sapiens, C18:2, C16:0) = myo-inositol + CDP diacylglycerol (homo sapiens, C18:2, C16:0)
Not balanced or not checked.
Compounds:
- CMP (MNXM1103302; chebi:60377), C9H12N3O8P, charge -2, SMILES NC1=NC(=O)N([C@@H]2O[C@H](COP(=O)([O-])[O-])[C@@H](O)[C@H]2O)C=C1
- Phosphatidylinositol (homo sapiens, C18:2, C16:0) (MNXM147285; biggM:pail_hs_18_2_16_0)
- myo-inositol (MNXM1105941; chebi:17268), C6H12O6, charge 0, SMILES O[C@H]1[C@H](O)[C@@H](O)[C@H](O)[C@@H](O)[C@H]1O
- CDP diacylglycerol (homo sapiens, C18:2, C16:0) (MNXM148132; biggM:cdpdag_hs_18_2_16_0)

The same reaction in each source database:
- BiGG CDIPTr_18_2_16_0 (Phosphatidylinositol synthase (Homo sapiens, C18:2,C16:0)): CMP C9H12N3O8P + H+ + Phosphatidylinositol (homo sapiens, C18:2, C16:0) = Myo-Inositol + CDP diacylglycerol (homo sapiens, C18:2, C16:0)
